VPS18 (VPS18 core subunit of CORVET and HOPS complexes)
Homo sapiens, UbiBrowser, known E3 ligase substrates

E3 family: RING

Substrates (2):
- GGA3 (golgi associated, gamma adaptin ear containing, ARF binding protein 3): Here, we show that GGA3 is monoubiquitylated by a RING-H2 type-ubiquitin ligase hVPS18 (human homologue of vacuolar protein sorting 18); PMID 16996030
- PLK2 (polo like kinase 2): Ubiquitylation and degradation of serum-inducible kinase by hVPS18, a RING-H2 type ubiquitin ligase; PMID 16203730
